PCDHAC2: pathway-derived functional interactions
Reactome functional interaction network. Organism: Homo sapiens.

PCDHAC2 is acted on by [catalysis, same complex, shared input] CTNNB1.
PCDHAC2 is functionally linked, without direction, to [same complex, shared input] ACTA1, ACTA2, ACTB, ACTBL2, ACTC1, ACTG1, ACTG2, CTNNA2.
PCDHAC2 is functionally linked, without direction, to [same complex] CTNNA1, CTNNA3, CTNNAL1.
PCDHAC2 is functionally linked, without direction, to [shared input] CDH1, CDH10, CDH11, CDH12, CDH13, CDH15, CDH16, CDH17, CDH18, CDH19, CDH20, CDH22, CDH23, CDH24, CDH3, CDH4, CDH5, CDH6, CDH7, CDH8, CDH9, CDHR1, CDHR2, CELSR1, CELSR2, CELSR3, DCHS1, FAT1, FAT2, PCDH1, PCDH10, PCDH11X, PCDH11Y, PCDH12, PCDH15, PCDH20, PCDH7, PCDH8, PCDH9, PCDHA1, PCDHA10, PCDHA11, PCDHA12, PCDHA13, PCDHA2, PCDHA3, PCDHA4, PCDHA5, PCDHA6, PCDHA7, PCDHA8, PCDHA9, PCDHAC1, PCDHB1, PCDHB10, PCDHB11, PCDHB12, PCDHB13, PCDHB14, PCDHB15, PCDHB16, PCDHB2, PCDHB3, PCDHB4, PCDHB5, PCDHB6, PCDHB7, PCDHB8, PCDHGA1, PCDHGA10, PCDHGA11, PCDHGA12, PCDHGA2, PCDHGA3, PCDHGA5, PCDHGA6, PCDHGA7, PCDHGA8, PCDHGB1, PCDHGB2, PCDHGB4, PCDHGB6, PCDHGB7, PCDHGC3, PCDHGC4, PCDHGC5.